Pathway: 3,4-dihydroxybenzoate biosynthesis
Organism: Xanthomonas campestris pv. juglandis (Xanthomonas arboricola pv. juglandis)

Class: Aromatic compound metabolism

Sub-pathway: 3-dehydroquinate from D-quinate (PQQ route)
Step 1 of 1: Probable quinate dehydrogenase (quinone), gene qumA, UniProt Q9XD78, EC 1.1.5.8
  L-quinate + a quinone = 3-dehydroquinate + a quinol [RHEA:23672]
  Cofactors: pyrroloquinoline quinone
  Location: Cell membrane; Multi-pass membrane protein
